One subsystem of Dikicioglu2018 - Genome-scale metabolic model of Saccharomyces cerevisiae including comprehensive iron metabolism network (BioModels MODEL1709260000), a genome-scale metabolic model of Saccharomyces cerevisiae S288C: 2 reactions and 3 genes.
The model assigns no subsystems; reactions are grouped by the KEGG pathway of their KEGG reaction, so a group may be only a fragment of its pathway.

- acetyl-CoA + ATP + bicarbonate => ADP + H+ + malonyl-CoA + phosphate in the mitochondrion. acetyl-Coa carboxylase, encoded by HFA1 [YMR207C]. PMID 14761959.
- acetyl-CoA + ATP + bicarbonate => ADP + H+ + malonyl-CoA + phosphate in the cytoplasm. acetyl-CoA carboxylase, reaction, encoded by BPL1 [YDL141W] and ACC1 [YNR016C].

Subsystem: Tetracycline biosynthesis